MNXR109291: R05045

Reaction: 11-cis-Dehydroretinal = Porphyropsin
Not balanced or not checked.
Compounds:
- 11-cis-Dehydroretinal (MNXM33105; keggC:C05919), C20H26O, charge 0, SMILES CC1=C(/C=C/C(C)=C/C=C\C(C)=C\C=O)C(C)(C)CC=C1
- Porphyropsin (MNXM7690; chebi:8338), C20H26*, charge 0, SMILES [*]=C/C=C(C)/C=C\C=C(C)\C=C\C1=C(C)C=CCC1(C)C

The same reaction in each source database:
- KEGG R05045: 11-cis-Dehydroretinal <=> Porphyropsin
- ModelSEED rxn03418 (R05045): 11-cis-Dehydroretinal = Porphyropsin
